Class: G protein-coupled receptor

Ligands:
- lactisole (allosteric modulator, negative; pIC50 4.2; human; PMID 30883570)

Target: TAS1R3
Family: Taste 1 receptors
Genes: human TAS1R3; mouse Tas1r3; rat Tas1r3